PSMA4: innate immunity interactions
Curated in InnateDB. Organism: Homo sapiens.

- Ubiquitination reaction involving PSMA4 and UBB (ubiquitination reaction). ubiquitinase assay, T cell, T-lymphocyte cell line, PMID 24816145